(20S)-protopanaxatriol (cpd40656) in ModelSEED biochemistry

formula C30H52O4, charge 0; SMILES CC(C)=CCCC(C)(O)[C@H]1CC[C@]2(C)[C@@H]1[C@H](O)C[C@@H]1[C@@]3(C)CC[C@H](O)C(C)(C)[C@@H]3[C@@H](O)C[C@]12C; InChIKey SHCBCKBYTHZQGZ-CJPZEJHVSA-N

Synonyms: dammar-24-ene-3beta,6alpha,12beta,20-tetrol

ChEBI 75951

Formed in:
- O2 + (20S)-protopanaxadiol + reduced [NADPH--hemoprotein reductase] <=> H2O + H+ + (20S)-protopanaxatriol + oxidized [NADPH--hemoprotein reductase] (rxn49469)
Consumed in:
- UDP-glucose + (20S)-protopanaxatriol <=> UDP + H+ + (20S)-ginsenoside F1 (rxn54384)
- UDP-glucose + (20S)-protopanaxatriol <=> UDP + H+ + ginsenoside Rh1 (rxn54580)